MNXR136600: rll_496

Reaction: 6 CO2 + 12 NADP(+) + myristoyl-[acyl-carrier protein] + 6 ACP + 6 H2O = Acyl-[acyl-carrier protein] + 6 Malonyl-acyl-carrierprotein- + 12 NADPH
Not balanced or not checked.

The same reaction in each source database:
- ModelSEED rxn11303 (rll_496): 12 NADPH + 12 H+ + 6 Malonyl-acyl-carrierprotein- + Acyl-[acyl-carrier protein] = 6 H2O + 12 NADP + 6 CO2 + Myristoyl-ACP + 6 ACP
